# Tnp2 (transition protein 2)

Organism: Rattus norvegicus
Source: PhosphoSitePlus regulatory sites

Modified sites with a known effect (6):
- K88 acetylation: NRKTLEGkVSKRKAV | domain TP2 | function: molecular association, regulation | process: chromatin organization, altered | protein binding: NPM3 (disrupted) | PMID 19710011
- K91 acetylation: TLEGKVSkRKAVRRR | domain TP2 | function: molecular association, regulation | process: chromatin organization, altered | protein binding: NPM3 (disrupted) | PMID 19710011
- K93 acetylation: EGKVSKRkAVRRRKR | domain TP2 | function: molecular association, regulation | process: chromatin organization, altered | protein binding: NPM3 (disrupted) | PMID 19710011
- T101 phosphorylation: AVRRRKRtHRAKRRS | domain TP2 | function: intracellular localization | PMID 14514679
- K105 acetylation: RKRTHRAkRRSSGRR | domain TP2 | function: molecular association, regulation | process: chromatin organization, altered | protein binding: NPM3 (disrupted) | PMID 19710011
- S109 phosphorylation: HRAKRRSsGRRYK__ | domain TP2 | function: intracellular localization | PMID 14514679

Protein type: DNA-binding
UniProt: P11101
